A KEGG ortholog group

## Reactions catalysed
  Levan + H2O <=> Levan + Levanbiose (R10784)

## Pathways
  Starch and sucrose metabolism (map00500)

## Functional classification
  Enzymes > 3. Hydrolases > 3.2  Glycosylases > 3.2.1  Glycosidases, i.e. enzymes that hydrolyse O- and S-glycosyl compounds > 3.2.1.64  2,6-beta-fructan 6-levanbiohydrolase

This ortholog is levanbiose-producing levanase.
KEGG ortholog K18775
Symbol: lf2
EC: 3.2.1.64

## Cross-references
  COG: COG1621
  GO: 0033912
  CAZy: GH32

## References
  Saito K et al. Molecular cloning of the gene for 2,6-beta-D-fructan 6-levanbiohydrolase from Streptomyces exfoliatus F3-2. FEMS Microbiol Lett 218:265-70 (2003) doi:10.1111/j.1574-6968.2003.tb11527.x
  Song EK et al. Cloning and characterization of a levanbiohydrolase from Microbacterium laevaniformans ATCC 15953. Gene 291:45-55 (2002) doi:10.1016/S0378-1119(02)00630-3
